A compound

Reactions
* ATP + Ubiquitin + Protein lysine <=> AMP + Diphosphate + this compound (R03876)

The compound described above: Protein N-ubiquityllysine
KEGG compound C03635

Comment
* Generic compound in reaction hierarchy

Cross-references
* PubChem: 6418
